Pathway: malonyl-CoA biosynthesis
Organism: Francisella tularensis subsp. novicida (strain ATCC 15482 / CCUG 33449 / U112)

Class: Lipid metabolism

Sub-pathway: malonyl-CoA from acetyl-CoA
Step 1 of 1: Acetyl-coenzyme A carboxylase carboxyl transferase subunit alpha, gene accA (FTN_1508), UniProt A0Q808, EC 2.1.3.15
  N(6)-carboxybiotinyl-L-lysyl-[protein] + acetyl-CoA = N(6)-biotinyl-L-lysyl-[protein] + malonyl-CoA [RHEA:54728]
  Location: Cytoplasm
  Function: Component of the acetyl coenzyme A carboxylase (ACC) complex. First, biotin carboxylase catalyzes the carboxylation of biotin on its carrier protein (BCCP) and then the CO(2) group is transferred by the carboxyltransferase to acetyl-CoA to form malonyl-CoA.
  Evidence for the pathway: by sequence model
